Reaction: Diphosphate + Nicotinate D-ribonucleotide <-> 5-Phospho-alpha-D-ribose 1-diphosphate + Nicotinate (SABIO-RK)

Homo sapiens: nicotinate phosphoribosyltransferase (EC 6.3.4.21), NAPRT (Q6XQN6). Source: Characterization of human nicotinate phosphoribosyltransferase: Kinetic studies, structure prediction and functional analysis by site-directed mutagenesis (PMID 21742010).
  5-Phospho-alpha-D-ribose 1-diphosphate + Nicotinate => Diphosphate + Nicotinate D-ribonucleotide; tissue U937 cell; cofactor Mg2+; rate law Michaelis-Menten; recombinant; 37 °C; Km(Nicotinate) 4.43e-05 ± 5.7e-06 M, kcat/Km(Nicotinate) 271 M^-1 s^-1, concentration(Mg2+) 0.02 M, kcat 0.012 ± 0.002 s^-1, concentration(Nicotinate) 2.5e-06 ± 0.00064 M
  Nicotinate + 5-Phospho-alpha-D-ribose 1-diphosphate => Nicotinate D-ribonucleotide + Diphosphate; tissue U937 cell; cofactor Mg2+; rate law Michaelis-Menten; recombinant; 37 °C; kcat 0.001 ± 0.002 s^-1, Km(5-Phospho-alpha-D-ribose 1-diphosphate) 2.21e-05 ± 4.1e-06 M, concentration(5-Phospho-alpha-D-ribose 1-diphosphate) 2.5e-06 ± 0.00064 M, concentration(Mg2+) 0.02 M, kcat/Km(5-Phospho-alpha-D-ribose 1-diphosphate) 452 M^-1 s^-1
  Nicotinate + 5-Phospho-alpha-D-ribose 1-diphosphate => Diphosphate + Nicotinate D-ribonucleotide; tissue U937 cell; activated by Phosphate; cofactor Mg2+; rate law Activation; recombinant; 37 °C; concentration(Mg2+) 0.02 M, concentration(Nicotinate) 2.5e-06 ± 0.00064 M, kcat/Km(Nicotinate) 9160 M^-1 s^-1, Km(Nicotinate) 2.73e-05 ± 4.5e-06 M, concentration(Phosphate) 0.00025 to 0.002 M, kcat 0.25 ± 0.03 s^-1
  Nicotinate + 5-Phospho-alpha-D-ribose 1-diphosphate => Nicotinate D-ribonucleotide + Diphosphate; tissue U937 cell; activated by Phosphate; cofactor Mg2+; rate law Activation; recombinant; 37 °C; concentration(Mg2+) 0.02 M, concentration(Phosphate) 0.00025 to 0.002 M, kcat 0.36 ± 0.04 s^-1, Km(5-Phospho-alpha-D-ribose 1-diphosphate) 3.82e-05 ± 5.2e-06 M, kcat/Km(5-Phospho-alpha-D-ribose 1-diphosphate) 9420 M^-1 s^-1, concentration(5-Phospho-alpha-D-ribose 1-diphosphate) 2.5e-06 ± 0.00064 M
  5-Phospho-alpha-D-ribose 1-diphosphate + Nicotinate => Diphosphate + Nicotinate D-ribonucleotide; tissue U937 cell; inhibited by Coenzyme A; cofactor Mg2+; IC50(Coenzyme A) 0.00085 M, concentration(5-Phospho-alpha-D-ribose 1-diphosphate) 0.001 M, concentration(Mg2+) 0.02 M, concentration(Nicotinate) 0.001 M
  Nicotinate + 5-Phospho-alpha-D-ribose 1-diphosphate => Nicotinate D-ribonucleotide + Diphosphate; tissue U937 cell; activated by ATP; cofactor Mg2+; rate law Negative Hill Cooperativity; recombinant; 37 °C; S_half(5-Phospho-alpha-D-ribose 1-diphosphate) 1.3e-06 M, concentration(Mg2+) 0.02 M, concentration(5-Phospho-alpha-D-ribose 1-diphosphate) 0 to 9.9e-05 M, concentration(ATP) 0.003 M, Hill coefficient(5-Phospho-alpha-D-ribose 1-diphosphate) 0.3
  Nicotinate + 5-Phospho-alpha-D-ribose 1-diphosphate => Nicotinate D-ribonucleotide + Diphosphate; tissue U937 cell; activated by ATP; cofactor Mg2+; rate law Negative Hill Cooperativity; recombinant; 37 °C; concentration(ATP) 0.003 M, concentration(Mg2+) 0.02 M, Hill coefficient(Nicotinate D-ribonucleotide) 0.4, concentration(Nicotinate D-ribonucleotide) 0 to 9.9e-05 M, S_half(Nicotinate D-ribonucleotide) 1.6e-06 M